MAN1A1: pathway-derived functional interactions
Reactome functional interaction network. Organism: Homo sapiens.

MAN1A1 acts on [activation] MAN2C1.
MAN1A1 is functionally linked, without direction, to [same reaction] MAN2A2, MAN2B1.